Relations of Homo sapiens IER3 in Comparative Toxicogenomics Database, through Pathway Commons
This database curates links between chemicals and genes. Its gene-to-gene pairs are inferred by rule, often only because both genes are linked to the same chemical, so the cited papers may not show a direct effect.

IER3 has its expression controlled by AGT; CCKBR [PMID 17704804]; ESR2 [PMID 14699072, 16849584]; INS [PMID 28628672]; NOG [PMID 27188386]; RELA [PMID 19747488]; TGFB1 [PMID 30165855]; TNF [PMID 19117987].
IER3 has its state changed by CES1 [PMID 18499340, 19117987]; TNF [PMID 19117987].
IER3 is affected by (-)-demecolcine [PMID 23649840]; 1-chloro-2,4-dinitrobenzene [PMID 17374397]; 17alpha-ethynylestradiol [PMID 20170705]; 17beta-estradiol [PMID 15223131, 15289156, 15598610, 15913882, 16849584, 19484750 and 6 more]; 2,3,7,8-tetrachlorodibenzodioxine [PMID 14728982, 15034205, 16054898, 18172886, 18691609, 19692669 and 13 more]; 3-isobutyl-1-methyl-7H-xanthine [PMID 28628672]; 3-methylcholanthrene [PMID 20348232, 20713471, 22579512]; 4-(ethoxymethylene)-2-phenyloxazol-5-one [PMID 17374397]; 4-hydroxynon-2-enal [PMID 12419474, 19191707]; 5-aza-2'-deoxycytidine [PMID 19117987, 23300844]; 8-Br-cAMP [PMID 20147733]; Arsenic [PMID 16835338, 25304211]; Benzo[k]fluoranthene [PMID 22579512]; Bisphenol B [PMID 32387340]; Copper [PMID 19747488]; Delta(9)-tetrahydrocannabinol [PMID 29691375]; FR900359 [PMID 37730182]; Indeno[1,2,3-cd]pyrene [PMID 22579512, 32251684]; L-ascorbic acid [PMID 17639512]; Lactic Acid [PMID 30851411]; N(alpha)-methyl-L-tryptophan [PMID 31054353]; N-Nitrosopyrrolidine [PMID 32234424]; O-methyleugenol [PMID 32234424]; Omeprazole [PMID 17704804]; Resveratrol [PMID 23557933, 26667767].
IER3 is affected by S-(1,2-dichlorovinyl)-L-cysteine [PMID 35811015]; Selenium [PMID 17293063]; T-2 toxin [PMID 34581912]; Vincristine [PMID 23649840]; Zinc deficiency [PMID 18593933]; acrolein [PMID 32699268]; acrylamide [PMID 32763439]; actinomycin D [PMID 16849584]; afimoxifene [PMID 16849584]; aflatoxin B1 [PMID 20106945, 21632981, 21641981, 22100608, 27153756, 32234424]; all-trans-retinoic acid [PMID 15498508, 20488242, 21532991, 21934132, 22664269, 33167477]; alpha-pinene [PMID 32699268]; antimycin A [PMID 33512557]; aristolochic acid A [PMID 33212167]; atazanavir sulfate [PMID 33819548]; azathioprine [PMID 22623647]; benzo[a]pyrene [PMID 15034205, 15894712, 20064835, 20106945, 20713471, 21569818 and 10 more]; benzo[a]pyrene diol epoxide I [PMID 20382639, 26238291]; beta-naphthoflavone [PMID 32151702]; bis(2-ethylhexyl) phthalate [PMID 31163220]; bisphenol A [PMID 20170705, 25181051, 30903817, 30951980, 32145629, 32156529 and 1 more]; butan-1-ol [PMID 29432896]; butanal [PMID 26079696]; butyric acid [PMID 34581912]; cadmium atom [PMID 35301059].
IER3 is affected by cadmium dichloride [PMID 12760830]; calcitriol [PMID 16002434]; cannabidiol [PMID 33244087]; carmustine [PMID 15980968]; chenodeoxycholic acid [PMID 33819548]; chloropicrin [PMID 26352163]; chrysene [PMID 22579512]; cisplatin [PMID 21151649, 21532991, 23300844, 33545341]; cobalt dichloride [PMID 19376846]; copper(II) sulfate [PMID 19549813]; coumestrol [PMID 19167446]; crocidolite asbestos [PMID 18687144]; cycloheximide [PMID 16849584]; cyclophosphamide [PMID 24356939]; cyclosporin A [PMID 20106945, 25562108, 27989131, 33819548]; deoxycholic acid [PMID 33819548]; dexamethasone [PMID 22733784, 25047013, 28628672]; dibenz[a,h]anthracene [PMID 22579512]; dieldrin [PMID 31068361]; dinophysistoxin 1 [PMID 28939011]; dioxygen [PMID 20880076, 26516004]; disodium selenite [PMID 24383545]; dorsomorphin [PMID 27188386]; doxorubicin [PMID 29803840]; ethanol [PMID 29432896, 31059573].
IER3 is affected by formaldehyde [PMID 23649840]; fulvestrant [PMID 16849584]; gastrin-17 [PMID 17704804]; glycochenodeoxycholic acid [PMID 33819548]; glycocholic acid [PMID 33819548]; glycodeoxycholic acid [PMID 33819548]; hexachlorocyclohexane [PMID 24356939]; hydrogen peroxide [PMID 12419474, 18687144, 20044591]; hydroquinone [PMID 31256213]; indometacin [PMID 28628672]; irinotecan [PMID 20185912]; isotretinoin [PMID 20436886]; leflunomide [PMID 28988120]; lipopolysaccharide [PMID 25890327, 26667767, 27339419, 35811015]; melphalan [PMID 22363485]; mercury dibromide [PMID 27188386]; methylisothiazolinone [PMID 31629900]; methylmercury chloride [PMID 23179753, 26272509, 27188386, 28001369, 34089799]; naphthalene [PMID 22579512]; naphthoquinone [PMID 23811387]; nefazodone [PMID 33819548]; nickel sulfate [PMID 17374397, 18651567, 22714537]; o-anisidine [PMID 28089782]; ochratoxin A [PMID 24356939]; ozone [PMID 32699268].
IER3 is affected by p-chloromercuribenzoic acid [PMID 26272509, 27188386]; panobinostat [PMID 26272509, 27188386]; paracetamol [PMID 29067470, 32479839]; perfluorooctane-1-sulfonic acid [PMID 27153767]; phenanthrene [PMID 22579512]; phenobarbital [PMID 19159669]; phenylmercury acetate [PMID 26272509, 27188386]; phorbol 13-acetate 12-myristate [PMID 19945525, 31068361]; picene [PMID 32251684]; progesterone [PMID 20660070]; propanal [PMID 26079696]; quercetin [PMID 17639512, 21632981]; raloxifene hydrochloride [PMID 14699072]; silicon dioxide [PMID 25895662]; sodium arsenite [PMID 12760830, 22714537, 29301061, 34032870, 36209798]; sodium dichromate [PMID 12760830]; sunitinib [PMID 31533062]; tamibarotene [PMID 15498508]; tamoxifen [PMID 14699072, 15604281]; temozolomide [PMID 31758290]; tert-butyl hydroperoxide [PMID 12419474, 15336504]; tetraphene [PMID 22579512]; trichostatin A [PMID 24935251, 26272509, 27188386]; triclosan [PMID 34681664]; troglitazone [PMID 19140230].
IER3 is affected by tunicamycin [PMID 29453283]; urethane [PMID 28818685]; valproic acid [PMID 15799026, 17963808, 19136453, 21427059, 24383497, 25979313 and 2 more]; valsartan [PMID 19225232]; volatile organic compound [PMID 32699268]; vorinostat [PMID 26272509, 27188386].
IER3 is in a complex with AHR; GTF2H1; NFKB1; RELA.